(E,E)-4,8,12-trimethyltrideca-1,3,7,11-tetraene biosynthesis

Organisms with evidence: Arabidopsis thaliana
Source: MetaCyc

Identifier: PWY-6668
Synonyms: (E; E)-4,8,12-trimethyltrideca-1,3,7,11-tetraene biosynthesis; TMTT biosynthesis
Pathway class: Terpenoid Biosynthesis
Expected taxonomic range: Streptophyta

Steps:
1. geranylgeranyl diphosphate + H2O => (6E,10E)-geranyllinalool + diphosphate (EC 4.2.3.144; RXN-10441)
   enzyme: (E,E)-geranyllinalool synthase [Arabidopsis thaliana], encoded by GES (At1g61120)
2. (6E,10E)-geranyllinalool + a reduced [NADPH-hemoprotein reductase] + oxygen => (3E,7E)-4,8,12-trimethyltrideca-1,3,7,11-tetraene + but-3-en-2-one + an oxidized [NADPH-hemoprotein reductase] + 2 H2O (EC 1.14.14.58; RXN-8620)
   enzyme: TMTT synthase [Arabidopsis thaliana], encoded by CYP82G1 (At3g25180)

Genes (2): GES, CYP82G1
